Clothiapine Drug Metabolism (SMP0130885, PW132553)

Organism: Homo sapiens
Category: Metabolite Pathway / Metabolic

Summary:
Clothiapine is a drug that is not metabolized by the human body as determined by current research and biotransformer analysis. Clothiapine passes through the liver and is then excreted from the body mainly through the kidney.

Proteins:
Solute carrier organic anion transporter family member 1B1 (SLCO1B1, Q9Y6L6)

Compounds and other labels in the diagram:
Liver

References:
PMID 29126136, PMID 10358072, PMID 10601278, PMID 10644574